YhcF regulon
Listeria innocua Clip11262, RegPrecise 3

Biological process: Multidrug efflux; Multidrug resistance
Regulator family: GntR/Others
Regulator locus tag: lin1836
Regulog: YhcF - Listeriaceae
Regulator type: Transcription factor
Size: 3 genes in 1 operons
Method: comparative genomics reconstruction; positions are relative to the first gene's start codon

Regulated operons:
Operon yhcF-yhcG-yhcI
  Site: AGTGTACTATTTACTTAATACACT at -49 (score 6.8)
  yhcF (lin1836): Transcriptional regulator, GntR family
  yhcG (lin1835): ABC-type multidrug transport system, ATPase component
  yhcI (lin1834): ABC-type multidrug transport system, permease component
